MAPT: pathway-derived functional interactions
Reactome functional interaction network. Organism: Homo sapiens.

- MAPT is acted on by [activation] BRSK1, BRSK2, MAPK12, MAPK13, MARK2.
- MAPT is acted on by [catalysis] CASP3, EIF2AK2.
- MAPT is acted on by [expression control] BATF, CTCF, EP300, TFAP2A.
- MAPT is functionally linked, without direction, to [activation, inhibition] GSK3B.
- MAPT is functionally linked, without direction, to [catalysis, inhibition] PRKAA1, PRKAA2, PRKAB1, PRKAB2, PRKAG1, PRKAG2, PRKAG3.